# Rho-associated protein kinase 1 (ROCK1, UniProt Q13464)

Organism: Homo sapiens
Cofactors: Magnesium
EC: 2.7.11.1
Copies in the complex: 2

## Regulation
Rho activates (+) Rho-associated protein kinase 1
Rho-associated protein kinase 1 activates (+) NF-κB

## Function
Phosphorylates and activates DAPK3, which then regulates myosin light chain phosphatase through phosphorylation of MYPT1 thereby regulating the assembly of the actin cytoskeleton, cell migration, invasiveness of tumor cells, smooth muscle contraction and neurite outgrowth. Required for centromere positioning and centromere-dependent exit from mitosis. Necessary for apoptotic membrane blebbing